One subsystem of iECDH10B_1368, a genome-scale metabolic model of Escherichia coli str. K-12 substr. DH10B: 1 reaction and 5 genes.

reaction | equation | compartment | EC | gene rule | PMID
Phenylacetyl-CoA oxygenase/reductase | Hydrogen + O2 + Phenylacetyl-CoA => 1,2-Dihydroxy-1,2-dihydrophenylacetyl-CoA | cytosol | - | paaC [ECDH10B_1515] and paaE [ECDH10B_1517] and paaB [ECDH10B_1514] and paaD [ECDH10B_1516] and paaA [ECDH10B_1513] | -

Genes: paaC, paaE, paaB, paaD, paaA

Subsystem: Phenylalanine Metabolism